Automatic matches of the figure's words to Homo sapiens gene names (unchecked): FAS, FADD, STAT3, PDK1, MCL1, SP1

Caption: Antigen, Cytokines and Molecular pathways involved in the pathogenesis of LGLs. Mainly HTLV1 virus and cytokines like IL15 and PDGF acts as an antigen stimulus for polyclonal proliferation of LGLs this is followed by acquisition of mutations at various molecular pathways leading to clonal proliferation and increased survival of these cells. The major pathways involved are described here. JAK-STAT3 Signalling Pathway: STAT3 is continuously activated in LGL leukemia, it inhibits apoptosis by increasing the transcription of Mcl-1 which is an anti-apoptotic protein; FAS/FAS-L-mediated Pathway: LGL leukemia cells are resistant to FAS mediated apoptosis, soluble cleaved product of FAS (sFAS) is interferes with the anti-apoptotic action of FAS; RAS-RAF-1-MEK1-ERK Pathway: This pathway acts by modulating the transcription of Mcl-1, this pathway is upregulated in LGL leukemia and is associated with inhibition of apoptosis; PI3K/AKT Pathway: Increased activity of this is seen in LGL leukemia, it also controls apoptosis through Mcl-1 and is responsible for inhibition of apoptosis; NF-KB Pathway: activity is increased in LGL leukemia and it acts through downstream of the PI3K-AKT pathway to prevent apoptosis; Sphingolipid Rheostat Pathway: SP1 level is increased in LGL leukemia and is responsible for increased survival of the cells and when its metabolite ceramide levels are increased, it puts in the signal for apoptosis. It acts through downstream of ERK pathways and prevents apoptosis.
Paper: Large granular lymphocytic leukemia: a brief review. Ekta Rahul, et al. Am J Blood Res. 2022;12(1):17-32. PMC8918699, F1
Pathway figure: Large granular lymphocytic leukemia: a brief review
